# ZNF655 (zinc finger protein 655)

Organism: Homo sapiens
Source: PhosphoSitePlus regulatory sites

Modified sites with a known effect (1):
- K59 ubiquitylation: ENKLLIPkQKISEEV | function: protein degradation | PMID 26676607

Protein type: C2H2-type zinc finger protein
UniProt: Q8N720
